AMP biosynthesis via salvage pathway in Geobacter sp. (strain M21)

Class: Purine metabolism

Sub-pathway: AMP from ADP
Step 1 of 1: Adenylate kinase, gene adk (GM21_3307), UniProt C6E4N6, EC 2.7.4.3
  AMP + ATP = 2 ADP [RHEA:12973]
  Location: Cytoplasm
  Function: Catalyzes the reversible transfer of the terminal phosphate group between ATP and AMP. Plays an important role in cellular energy homeostasis and in adenine nucleotide metabolism.
  Evidence for the pathway: by sequence model

Sub-pathway: AMP from adenine
Step 1 of 1: Adenine phosphoribosyltransferase, gene apt (GM21_1558), UniProt C6E585, EC 2.4.2.7
  AMP + diphosphate = 5-phospho-alpha-D-ribose 1-diphosphate + adenine [RHEA:16609]
  Location: Cytoplasm
  Function: Catalyzes a salvage reaction resulting in the formation of AMP, that is energically less costly than de novo synthesis.
  Evidence for the pathway: by sequence model
